Text mining of the figure suggests these Homo sapiens genes: PDGFRB, BRAF, PTK2, BAD, RASGRF1
Text mining of the figure suggests these Mus musculus genes: Pdgfrb, Braf, Ptk2, Bad, Rasgrf1

Caption: The difference of partial protein phosphorylation and protein expression in Focal adhesion signal pathway. The number in the picture indicates the foldchange value of phosphorylation or protein expression between THY-10A62 treatment group and Vehicle group
Paper: Evaluation of anti-liver cancer activity and anticancer mechanism of one novel small molecule compound (THY-10A62) targeting FAK pathway. Wanqiu Huang, et al. Front Oncol. 2025;15(NA). PMC12433887, F5
Pathway figure: Difference of partial protein phosphorylation and protein expression in Focal adhesion signal pathway
